Ortholog: microRNA 96
KEGG ortholog K17114
Symbol: MIR96

## Pathways
- MicroRNAs in cancer (map05206)

## Diseases
- Deafness, autosomal dominant (H00604)

## Functional classification
- KEGG Orthology (KO) > Brite Hierarchies > Protein families: signaling and cellular processes > Exosome
- KEGG Orthology (KO) > Brite Hierarchies > RNA family > Non-coding RNAs
- Exosome > Exosomal RNA > Exosomal RNA of haemopoietic cells
- Non-coding RNAs > Other eukaryotic RNA > Micro RNA

## Genes in model organisms
- Homo sapiens (human): MIR96
- Mus musculus (house mouse): Mir96
- Rattus norvegicus (rat): Mir96
- Danio rerio (zebrafish): dre-mir-96

## References
- Kuhn S et al. miR-96 regulates the progression of differentiation in mammalian cochlear inner and outer hair cells. Proc Natl Acad Sci U S A 108:2355-60 (2011) PMID:21245307
